Reaction: acetyl-CoA + isobutanol = isobutyl acetate + CoA
Mass and charge balanced.

The same reaction in each source database:
- BiGG: Coenzyme A + Isobutyl acetate C6H12O2 = Acetyl-CoA + Isobutyl alcohol C4H10O
- ModelSEED: Acetyl-CoA + Isobutyl alcohol = CoA + isobutyl acetate

Names: Alcohol Acetyltransferase isobutyl alcohol; Alcohol Acetyltransferase (isobutyl alcohol); OHACT4

Source identifiers: BiGG OHACT4, ModelSEED rxn13370
MetaNetX MNXR188577
